Pathway figure: Representative metabolic pathways affected by potassium deficiency in plants
Paper: Decoding Plant Metabolomic Response to Potassium and Nutrient Stresses in Controlled Environments. Md Mazadul Islam, et al. Physiol Plant. 2025 Sep 24;177(5). PMC12460989, F4
Possible Homo sapiens genes, matched automatically to the figure's text: GPI, GSS, CBS, GAPDH, ASNS, ASL, OAT

Caption: Representative metabolic pathways affected by potassium deficiency in plants. Potassium deficiency induces widespread reprogramming of central and secondary metabolism in plants. Key affected pathways include nitrogen metabolism, the tricarboxylic acid (TCA) cycle, glycolysis, the shikimic acid pathway, and multiple amino acid biosynthetic routes. The disruption of these pathways leads to the differential accumulation of stress‐responsive metabolites such as amino acids, organic acids, and antioxidants, and modulates the biosynthesis of phytohormones, including abscisic acid, salicylic acid, and jasmonic acid. These metabolic adjustments collectively enhance stress tolerance and play a crucial role in plant adaptation under K limited conditions (Created in https://BioRender.com)
